WDR11: innate immunity interactions
Curated in InnateDB. Organism: Homo sapiens.

- WDR11 interacts with Stat3 (physical association). pull down, epithelial cell, embryonic kidney cell line, PMID 24013128
- ZNF397 interacts with WDR11 (physical association). anti tag coimmunoprecipitation, epithelial cell, embryonic kidney cell line, PMID 26186194